sulfoquinovose 1-dehydrogenase
KEGG ortholog K28631
EC: 1.1.1.390

## Reactions catalysed
- 6-Sulfo-alpha-D-quinovose + NAD+ <=> 6-Deoxy-6-sulfo-D-glucono-1,5-lactone + NADH + H+ (R13567)
- 6-Sulfo-beta-D-quinovose + NAD+ <=> 6-Deoxy-6-sulfo-D-glucono-1,5-lactone + NADH + H+ (R13568)

## Pathways
- Sulfoquinovose metabolism (map00566)
- Metabolic pathways (map01100)

## Modules
- Sulfoquinovose degradation, sulfoglycolytic Entner-Doudoroff pathway, sulfoquinovose => (S)-3-sulfolactate (M01050)

## Functional classification
- Enzymes > 1. Oxidoreductases > 1.1  Acting on the CH-OH group of donors > 1.1.1  With NAD+ or NADP+ as acceptor > 1.1.1.390  sulfoquinovose 1-dehydrogenase

## Cross-references
- COG: COG1028

## References
- Felux AK et al. Entner-Doudoroff pathway for sulfoquinovose degradation in Pseudomonas putida SQ1. Proc Natl Acad Sci U S A 112:E4298-305 (2015) doi:10.1073/pnas.1507049112
